Relations of Homo sapiens MMACHC in Comparative Toxicogenomics Database, through Pathway Commons
Pathway Commons computed the links between genes from records about chemicals. Many just mean that two genes share a chemical or a treatment in the cited papers.

MMACHC controls consumption of cyanocob(III)alamin [PMID 19700356].
MMACHC has its expression controlled by PPARA [PMID 19710929].
MMACHC has its state changed by FUT2 [PMID 18776911, 19700356].
MMACHC is affected by (-)-epigallocatechin 3-gallate [PMID 22079256]; CGP 52608 [PMID 28238834]; Copper [PMID 20971185]; FR900359 [PMID 37730182]; N(alpha)-methyl-L-tryptophan [PMID 31054353]; aflatoxin B1 [PMID 22100608, 27153756]; aristolochic acid A [PMID 33212167]; benzo[a]pyrene [PMID 21632981]; cyanocob(III)alamin; cyclosporin A [PMID 20106945, 25562108]; cylindrospermopsin [PMID 24921660]; dicrotophos [PMID 28302478]; doxorubicin [PMID 29803840]; ethyl methanesulfonate [PMID 23649840]; hydroxocobalamin; isobutanol [PMID 29432896]; methotrexate [PMID 24449571]; methyl methanesulfonate [PMID 23649840]; ozone [PMID 35430440]; paracetamol [PMID 21420995, 29067470, 33387578]; perfluorononanoic acid [PMID 32588087]; pirinixic acid [PMID 19710929]; potassium chromate [PMID 22079256]; silicon dioxide [PMID 25351596]; sodium arsenite [PMID 34032870].
MMACHC is affected by sunitinib [PMID 31533062]; urethane [PMID 28818685]; valproic acid [PMID 29154799].
MMACHC is in a complex with RORA.